One subsystem of Bordbar2011_TissueSpecific-Myocyte_MetablicNetwork (BioModels MODEL1111070002), a genome-scale metabolic model of Homo sapiens: 31 reactions and 18 genes.

reaction | equation | compartment | EC | gene rule | PMID
fatty-acid--CoA ligase (hexadecenoate, C16:1 n-7) | ATP + CoA + hexadecenoate (C16:1, n-7) <=> AMP + hexadecenoyl-CoA (C16:1CoA, n-7) + Diphosphate | cytoplasm | - | NM_001995.2 or NM_022977.1 or NM_203379.1 or NM_203380.1 or NM_001009185.1 or NM_004457.3 or NM_016234.3 or NM_203372.1 or NM_004458.1 or NM_015256.2 | -
fatty-acid--CoA ligase (octadecenoate, C18:1 n-9) | ATP + CoA + octadecenoate (C18:1, n-9) <=> AMP + octadecenoyl-CoA (C18:1CoA, n-9) + Diphosphate | cytoplasm | - | NM_001995.2 or NM_004457.3 or NM_203379.1 or NM_001009185.1 or NM_203372.1 or NM_004458.1 or NM_022977.1 or NM_203380.1 or NM_016234.3 or NM_015256.2 | -
fatty-acid--CoA ligase (octadecadienoate, C18:2 n-6) | ATP + CoA + octadecadienoate (C18:2, n-6) <=> AMP + octadecadienoyl-CoA (C18:2CoA, n-6) + Diphosphate | cytoplasm | - | NM_001995.2 or NM_004457.3 or NM_022977.1 or NM_016234.3 or NM_203372.1 or NM_004458.1 or NM_203379.1 or NM_203380.1 or NM_001009185.1 or NM_015256.2 | -
Oleoyl-CoA desaturase (C18:2CoA, n6 -> C18:3CoA, n6) | H+ + NADPH + O2 + octadecadienoyl-CoA (C18:2CoA, n-6) => 2 H2O + NADP+ + octadecatrienoyl-CoA (C18:3CoA, n-6) | cytoplasm | - | NM_004265.2 or NM_021727.3 | -
fatty-acyl-CoA elongation (n-C20:3CoA, n6) | 5 H+ + Malonyl-CoA + 4 NADPH + O2 + octadecatrienoyl-CoA (C18:3CoA, n-6) => CO2 + CoA + eicosatrienoyl-CoA (C20:3CoA, n-6) + 3 H2O + 4 NADP+ | cytoplasm | - | - | -
fatty acyl-CoA desaturase (C20:3CoA, n6 -> C20:4CoA, n6) | eicosatrienoyl-CoA (C20:3CoA, n-6) + H+ + NADH + O2 => eicosatetraenoyl-CoA (C20:4CoA, n-6) + 2 H2O + NAD+ | cytoplasm | - | NM_013402.3 | -
fatty-acid--CoA ligase (eicosatetraenoate, C20:4 n-6) | ATP + CoA + eicosatetraenoate (C20:4, n-6) <=> AMP + eicosatetraenoyl-CoA (C20:4CoA, n-6) + Diphosphate | cytoplasm | - | NM_203372.1 or NM_203380.1 or NM_015256.2 or NM_001995.2 or NM_004457.3 or NM_004458.1 or NM_022977.1 or NM_203379.1 or NM_016234.3 or NM_001009185.1 | -
fatty-acid--CoA ligase (eicosatrienoate, C20:3 n-6), hepatocyte | ATP + CoA + eicosatrienoate (C20:3, n-6) <=> AMP + eicosatrienoyl-CoA (C20:3CoA, n-6) + Diphosphate | cytoplasm | - | NM_001995.2 or NM_022977.1 or NM_001009185.1 or NM_004457.3 or NM_203372.1 or NM_004458.1 or NM_203379.1 or NM_203380.1 or NM_016234.3 or NM_015256.2 | -
fatty-acid--CoA ligase (octadecadienoate, C18:3 n-3), hepatocyte | ATP + CoA + octadecatrienoate (C18:3, n-3) <=> AMP + octadecatrienoyl-CoA (C18:3CoA, n-3) + Diphosphate | cytoplasm | - | NM_001995.2 or NM_004458.1 or NM_203380.1 or NM_015256.2 or NM_004457.3 or NM_203372.1 or NM_022977.1 or NM_203379.1 or NM_016234.3 or NM_001009185.1 | -
stearoyl-CoA desaturase (C18:3CoA, n3 -> C18:4CoA, n3) | H+ + NADPH + O2 + octadecatrienoyl-CoA (C18:3CoA, n-3) => 2 H2O + NADP+ + stearidonyl coenzyme A (C18:4CoA, n-3) | cytoplasm | - | NM_021727.3 or NM_004265.2 | -
fatty-acyl-CoA elongation (C20:4CoA, n3) | 5 H+ + Malonyl-CoA + 4 NADPH + O2 + stearidonyl coenzyme A (C18:4CoA, n-3) => CO2 + CoA + eicosatetraenoyl-CoA (C20:4CoA, n-3) + 3 H2O + 4 NADP+ | cytoplasm | - | - | -
fatty acyl-CoA desaturase (C20:4CoA, n3 -> C20:5CoA, n3) | eicosatetraenoyl-CoA (C20:4CoA, n-3) + H+ + NADH + O2 => eicosapentaenoyl-CoA (C20:5CoA, n-3) + 2 H2O + NAD+ | cytoplasm | - | NM_013402.3 | -
fatty-acid--CoA ligase (eicosapentaenoate, C20:5 n-3) | ATP + CoA + eicosapentaenoate (C20:5, n-3) <=> AMP + eicosapentaenoyl-CoA (C20:5CoA, n-3) + Diphosphate | cytoplasm | - | NM_001995.2 or NM_004457.3 or NM_203379.1 or NM_016234.3 or NM_015256.2 or NM_203372.1 or NM_004458.1 or NM_022977.1 or NM_203380.1 or NM_001009185.1 | -
fatty-acyl-CoA elongation (C22:5CoA, n3) | eicosapentaenoyl-CoA (C20:5CoA, n-3) + 5 H+ + Malonyl-CoA + 4 NADPH + O2 => CO2 + CoA + docosapentaenoyl-CoA (C22:5CoA, n-3) + 3 H2O + 4 NADP+ | cytoplasm | - | - | -
fatty acyl-CoA desaturase (C22:5CoA, n3 -> C22:6CoA, n3) | docosapentaenoyl-CoA (C22:5CoA, n-3) + H+ + NADPH + O2 => docosahexaenoyl-CoA (C22:6CoA, n-3) + 2 H2O + NADP+ | cytoplasm | - | - | -
fatty-acid--CoA ligase (docosapentaenoate, C22:5 n-3) | ATP + CoA + docosapentaenoate (C22:5, n-3) <=> AMP + docosapentaenoyl-CoA (C22:5CoA, n-3) + Diphosphate | cytoplasm | - | NM_001995.2 or NM_004457.3 or NM_203372.1 or NM_004458.1 or NM_022977.1 or NM_203379.1 or NM_203380.1 or NM_016234.3 or NM_001009185.1 or NM_015256.2 | -
fatty acid synthase (C15:0), cytosol | 17 H+ + 6 Malonyl-CoA + 12 NADPH + Propanoyl-CoA (C3:0CoA) => 6 CO2 + 7 CoA + 5 H2O + 12 NADP+ + pentadecanoate (C15:0) | cytoplasm | - | NM_004104.4 | -
fatty-acid--CoA ligase (heptadecanoate, C15:0) | ATP + CoA + pentadecanoate (C15:0) <=> AMP + pentadecanoyl-CoA (C15:0CoA) + Diphosphate | cytoplasm | - | NM_001995.2 or NM_016234.3 or NM_015256.2 or NM_203380.1 or NM_004458.1 or NM_022977.1 or NM_203379.1 or NM_004457.3 or NM_203372.1 or NM_001009185.1 | -
fatty acid synthase (C17:0), cytosol | 3 H+ + Malonyl-CoA + 2 NADPH + pentadecanoate (C15:0) => CO2 + CoA + H2O + heptadecanoate (C17:0) + 2 NADP+ | cytoplasm | - | NM_004104.4 | -
malonyl-CoA decarboxylase | H+ + Malonyl-CoA => Acetyl-CoA + CO2 | cytoplasm | - | NM_012213.2 | -
fatty acid synthase (n-C8:0), lumped reaction | Acetyl-CoA + 8 H+ + 3 Malonyl-CoA + 6 NADPH => 3 CO2 + 4 CoA + 2 H2O + 6 NADP+ + octanoate | cytoplasm | 2.3.1.85 | NM_004104.4 | -
fatty acid synthase (n-C10:0) | 3 H+ + Malonyl-CoA + 2 NADPH + octanoate => CO2 + CoA + Decanoate + H2O + 2 NADP+ | cytoplasm | 2.3.1.85 | NM_004104.4 | -
fatty acid synthase (n-C12:0) | Decanoate + 3 H+ + Malonyl-CoA + 2 NADPH => CO2 + CoA + dodecanoate (C12:0) + H2O + 2 NADP+ | cytoplasm | 2.3.1.85 | NM_004104.4 | -
fatty acid synthase (n-C14:0) | dodecanoate (C12:0) + 3 H+ + Malonyl-CoA + 2 NADPH => CO2 + CoA + H2O + 2 NADP+ + tetradecanoate (C14:0) | cytoplasm | 2.3.1.85 | NM_004104.4 | -
fatty-acid--CoA ligase (tetradecanoate) | ATP + CoA + tetradecanoate (C14:0) <=> AMP + Diphosphate + Tetradecanoyl-CoA (n-C14:0CoA) | cytoplasm | - | NM_001995.2 or NM_004457.3 or NM_022977.1 or NM_203379.1 or NM_004458.1 or NM_016234.3 or NM_203372.1 or NM_015256.2 or NM_203380.1 or NM_001009185.1 | -
fatty acid synthase (n-C16:0) | 3 H+ + Malonyl-CoA + 2 NADPH + tetradecanoate (C14:0) => CO2 + CoA + H2O + hexadecanoate (n-C16:0) + 2 NADP+ | cytoplasm | 2.3.1.85 | NM_004104.4 | -
fatty-acid--CoA ligase (hexadecanoate) | ATP + CoA + hexadecanoate (n-C16:0) <=> AMP + Palmitoyl-CoA (n-C16:0CoA) + Diphosphate | cytoplasm | 6.2.1.3 | NM_001995.2 or NM_022977.1 or NM_203379.1 or NM_004457.3 or NM_004458.1 or NM_015256.2 or NM_016234.3 or NM_203372.1 or NM_203380.1 or NM_001009185.1 | -
Palmitoyl-CoA desaturase (n-C16:0CoA -> C16:1CoA, n-7) | H+ + NADPH + O2 + Palmitoyl-CoA (n-C16:0CoA) => 2 H2O + hexadecenoyl-CoA (C16:1CoA, n-7) + NADP+ | cytoplasm | - | NM_005063.4 or NM_001037582.1 or NM_024906.1 | -
fatty acid synthase (n-C18:0) | 3 H+ + hexadecanoate (n-C16:0) + Malonyl-CoA + 2 NADPH => CO2 + CoA + H2O + 2 NADP+ + octadecanoate (n-C18:0) | cytoplasm | 2.3.1.85 | NM_004104.4 | -
fatty-acid--CoA ligase (octadecanoate) | ATP + CoA + octadecanoate (n-C18:0) <=> AMP + Diphosphate + Stearyl-CoA (n-C18:0CoA) | cytoplasm | 6.2.1.3 | NM_001995.2 or NM_022977.1 or NM_001009185.1 or NM_004457.3 or NM_203372.1 or NM_004458.1 or NM_203379.1 or NM_203380.1 or NM_016234.3 or NM_015256.2 | -
stearoyl-CoA desaturase (n-C18:0CoA -> C18:1CoA, n-9), adipocyte | H+ + NADPH + O2 + Stearyl-CoA (n-C18:0CoA) => 2 H2O + NADP+ + octadecenoyl-CoA (C18:1CoA, n-9) | cytoplasm | - | NM_005063.4 or NM_001037582.1 or NM_024906.1 | -

Subsystem: Fatty Acid Biosynthesis